Left side:
- a ganglioside GT1b [α-N-acetylneuraminosyl-(2→3)-β-D-galactosyl-(1→3)-N-acetyl-β-D-galactosaminyl-(1→4)-[α-N-acetylneuraminosyl-(2→8)-α-N-acetylneuraminosyl-(2→3)]-β-D-galactosyl-(1→4)-β-D-glucosyl-(1↔1')-ceramide(3−)]: CHEBI:82940; formula C63H98N5O47R2, charge -3; SMILES *C(=O)N[C@@H](CO[C@@H]1O[C@H](CO)[C@@H](O[C@@H]2O[C@H](CO)[C@H](O[C@@H]3O[C@H](CO)[C@H](O)[C@H](O[C@@H]4O[C@H](CO)[C@H](O)[C@H](O[C@]5(C(=O)[O-])C[C@H](O)[C@@H](NC(C)=O)[C@H]([C@H](O)[C@H](O)CO)O5)[C@H]4O)[C@H]3NC(C)=O)[C@H](O[C@]3(C(=O)[O-])C[C@H](O)[C@@H](NC(C)=O)[C@H]([C@H](O)[C@@H](CO)O[C@]4(C(=O)[O-])C[C@H](O)[C@@H](NC(C)=O)[C@H]([C@H](O)[C@H](O)CO)O4)O3)[C@H]2O)[C@H](O)[C@H]1O)[C@@H](*)O
- H2O [water]: CHEBI:15377; formula H2O, charge 0; SMILES O
Right side:
- a ganglioside GD1b [β-D-galactosyl-(1→3)-N-acetyl-β-D-galactosaminyl-(1→4)-[α-N-acetylneuraminosyl-(2→8)-α-N-acetylneuraminosyl-(2→3)]-β-D-galactosyl-(1→4)-β-D-glucosyl-(1↔1')-ceramide(2−)]: CHEBI:82939; formula C52H82N4O39R2, charge -2; SMILES *C(=O)N[C@@H](CO[C@@H]1O[C@H](CO)[C@@H](O[C@@H]2O[C@H](CO)[C@H](O[C@@H]3O[C@H](CO)[C@H](O)[C@H](O[C@@H]4O[C@H](CO)[C@H](O)[C@H](O)[C@H]4O)[C@H]3NC(C)=O)[C@H](O[C@]3(C(=O)[O-])C[C@H](O)[C@@H](NC(C)=O)[C@H]([C@H](O)[C@@H](CO)O[C@]4(C(=O)[O-])C[C@H](O)[C@@H](NC(C)=O)[C@H]([C@H](O)[C@H](O)CO)O4)O3)[C@H]2O)[C@H](O)[C@H]1O)[C@@H](*)O
- N-acetylneuraminate: CHEBI:35418; formula C11H18NO9, charge -1; SMILES CC(=O)N[C@H]1[C@H]([C@H](O)[C@H](O)CO)OC(O)(C(=O)[O-])C[C@@H]1O
Reaction SMILES (left to right): *C(=O)N[C@@H](CO[C@@H]1O[C@H](CO)[C@@H](O[C@@H]2O[C@H](CO)[C@H](O[C@@H]3O[C@H](CO)[C@H](O)[C@H](O[C@@H]4O[C@H](CO)[C@H](O)[C@H](O[C@]5(C(=O)[O-])C[C@H](O)[C@@H](NC(C)=O)[C@]([H])([C@H](O)[C@H](O)CO)O5)[C@H]4O)[C@H]3NC(C)=O)[C@H](O[C@]3(C(=O)[O-])C[C@H](O)[C@@H](NC(C)=O)[C@]([H])([C@H](O)[C@@H](CO)O[C@]4(C(=O)[O-])C[C@H](O)[C@@H](NC(C)=O)[C@]([H])([C@H](O)[C@H](O)CO)O4)O3)[C@H]2O)[C@H](O)[C@H]1O)[C@@H](*)O.[H]O[H]>>*C(=O)N[C@@H](CO[C@@H]1O[C@H](CO)[C@@H](O[C@@H]2O[C@H](CO)[C@H](O[C@@H]3O[C@H](CO)[C@H](O)[C@H](O[C@@H]4O[C@H](CO)[C@H](O)[C@H](O)[C@H]4O)[C@H]3NC(C)=O)[C@H](O[C@]3(C(=O)[O-])C[C@H](O)[C@@H](NC(C)=O)[C@]([H])([C@H](O)[C@@H](CO)O[C@]4(C(=O)[O-])C[C@H](O)[C@@H](NC(C)=O)[C@]([H])([C@H](O)[C@H](O)CO)O4)O3)[C@H]2O)[C@H](O)[C@H]1O)[C@@H](*)O.[H][C@@]1([C@H](O)[C@H](O)CO)OC(O)(C(=O)[O-])C[C@H](O)[C@H]1NC(C)=O
Status: approved, chemically balanced.

Enzymes curated in Swiss-Prot (7 proteins, 4 organisms):
- Bos taurus (Bovine): NEU3, Sialidase-3 (O97859; physiological direction left-to-right; experimental; PMID:9988745)
- Homo sapiens (Human): NEU3, Sialidase-3 (Q9UQ49; physiological direction left-to-right; by similarity); NEU2, Sialidase-2 (Q9Y3R4; physiological direction left-to-right; experimental; PMID:14613940)
- Mus musculus (Mouse): Neu2, Sialidase-2 (Q9JMH3; physiological direction left-to-right; by similarity); Neu3, Sialidase-3 (Q9JMH7; physiological direction left-to-right; by similarity)
- Rattus norvegicus (Rat): Neu2, Sialidase-2 (Q64627; physiological direction left-to-right; by similarity); Neu3, Sialidase-3 (Q99PW5; physiological direction left-to-right; by similarity)

Literature: PMID:14613940

These participants make up RHEA:47828: a ganglioside GT1b + H2O = a ganglioside GD1b + N-acetylneuraminate
General form of 1 reaction(s):
- a ganglioside GT1b (d18:1(4E)) + H2O = a ganglioside GD1b (d18:1(4E)) + N-acetylneuraminate (RHEA:47860)
